Ozone (part 3 of 32)
Mus musculus, Comparative Toxicogenomics Database, MeSH D010126

- [Air Pollutants results in increased abundance of [Ozone co-treated with Soot]] which results in decreased expression of ARHGAP26 mRNA (PMID 34911549)
- [Air Pollutants results in increased abundance of [Ozone co-treated with Soot]] which results in decreased expression of ARHGAP28 mRNA (PMID 34911549)
- [Air Pollutants results in increased abundance of [Ozone co-treated with Soot]] which results in decreased expression of ARHGAP29 mRNA (PMID 34911549)
- [Air Pollutants results in increased abundance of [Ozone co-treated with Soot]] which results in decreased expression of ARHGAP30 mRNA (PMID 34911549)
- [Air Pollutants results in increased abundance of [Ozone co-treated with Soot]] which results in decreased expression of ARHGAP31 mRNA (PMID 34911549)
- [Air Pollutants results in increased abundance of [Ozone co-treated with Soot]] which results in decreased expression of ARHGAP4 mRNA (PMID 34911549)
- [Air Pollutants results in increased abundance of [Ozone co-treated with Soot]] which results in increased expression of ARHGAP40 mRNA (PMID 34911549)
- [Air Pollutants results in increased abundance of Ozone] which results in increased expression of ARHGAP40 mRNA (PMID 34911549)
- [Air Pollutants results in increased abundance of [Ozone co-treated with Soot]] which results in decreased expression of ARHGAP42 mRNA (PMID 34911549)
- [Air Pollutants results in increased abundance of Ozone] which results in decreased expression of ARHGAP42 mRNA (PMID 34911549)
- [Air Pollutants results in increased abundance of [Ozone co-treated with Soot]] which results in decreased expression of ARHGAP45 mRNA (PMID 34911549)
- [Air Pollutants results in increased abundance of [Ozone co-treated with Soot]] which results in decreased expression of ARHGAP6 mRNA (PMID 34911549)
- [Air Pollutants results in increased abundance of [Ozone co-treated with Soot]] which results in increased expression of ARHGAP8 mRNA (PMID 34911549)
- [Air Pollutants results in increased abundance of Ozone] which results in increased expression of ARHGAP8 mRNA (PMID 34911549)
- [Air Pollutants results in increased abundance of [Ozone co-treated with Soot]] which results in decreased expression of ARHGDIB mRNA (PMID 34911549)
- [Air Pollutants results in increased abundance of [Ozone co-treated with Soot]] which results in decreased expression of ARHGEF1 mRNA (PMID 34911549)
- [Air Pollutants results in increased abundance of [Ozone co-treated with Soot]] which results in decreased expression of ARHGEF10 mRNA (PMID 34911549)
- [Air Pollutants results in increased abundance of [Ozone co-treated with Soot]] which results in decreased expression of ARHGEF12 mRNA (PMID 34911549)
- [Air Pollutants results in increased abundance of [Ozone co-treated with Soot]] which results in decreased expression of ARHGEF15 mRNA (PMID 34911549)
- [Air Pollutants results in increased abundance of Ozone] which results in decreased expression of ARHGEF15 mRNA (PMID 34911549)
- [Air Pollutants results in increased abundance of [Ozone co-treated with Soot]] which results in increased expression of ARHGEF16 mRNA (PMID 34911549)
- [Air Pollutants results in increased abundance of Ozone] which results in increased expression of ARHGEF16 mRNA (PMID 34911549)
- [Air Pollutants results in increased abundance of [Ozone co-treated with Soot]] which results in decreased expression of ARHGEF3 mRNA (PMID 34911549)
- [Air Pollutants results in increased abundance of Ozone] which results in decreased expression of ARHGEF37 mRNA (PMID 27106289)
- [Air Pollutants results in increased abundance of [Ozone co-treated with Soot]] which results in decreased expression of ARHGEF38 mRNA (PMID 34911549)
- [Air Pollutants results in increased abundance of [Ozone co-treated with Soot]] which results in increased expression of ARHGEF39 mRNA (PMID 34911549)
- [Air Pollutants results in increased abundance of Ozone] which results in increased expression of ARHGEF39 mRNA (PMID 34911549)
- [Air Pollutants results in increased abundance of Ozone] which results in decreased expression of ARHGEF9 mRNA (PMID 27106289)
- [Air Pollutants results in increased abundance of [Ozone co-treated with Soot]] which results in decreased expression of ARID3B mRNA (PMID 34911549)
- [Air Pollutants results in increased abundance of Ozone] which results in decreased expression of ARID4A mRNA (PMID 27106289, 34911549)
- [Air Pollutants results in increased abundance of Ozone] which results in decreased expression of ARIH1 mRNA (PMID 27106289)
- [Air Pollutants results in increased abundance of [Ozone co-treated with Soot]] which results in increased expression of ARL11 mRNA (PMID 34911549)
- [Air Pollutants results in increased abundance of Ozone] which results in increased expression of ARL11 mRNA (PMID 34911549)
- [Air Pollutants results in increased abundance of Ozone] which results in increased expression of ARL14 mRNA (PMID 27106289)
- [Air Pollutants results in increased abundance of Ozone] which results in decreased expression of ARL4A mRNA (PMID 34911549)
- [Air Pollutants results in increased abundance of [Ozone co-treated with Soot]] which results in increased expression of ARL4C mRNA (PMID 34911549)
- [Air Pollutants results in increased abundance of Ozone] which results in increased expression of ARL4C mRNA (PMID 34911549)
- [Air Pollutants results in increased abundance of [Ozone co-treated with Soot]] which results in decreased expression of ARL4D mRNA (PMID 34911549)
- [Air Pollutants results in increased abundance of Ozone] which results in decreased expression of ARL4D mRNA (PMID 27106289, 34911549)
- [Air Pollutants results in increased abundance of [Ozone co-treated with Soot]] which results in decreased expression of ARL5B mRNA (PMID 34911549)
- [Air Pollutants results in increased abundance of Ozone] which results in decreased expression of ARL5B mRNA (PMID 34911549)
- [Air Pollutants results in increased abundance of [Ozone co-treated with Soot]] which results in decreased expression of ARL5C mRNA (PMID 34911549)
- [Air Pollutants results in increased abundance of Ozone] which results in decreased expression of ARL5C mRNA (PMID 34911549)
- [Air Pollutants results in increased abundance of [Ozone co-treated with Soot]] which results in increased expression of ARL6 mRNA (PMID 34911549)
- [Air Pollutants results in increased abundance of [Ozone co-treated with Soot]] which results in increased expression of ARMC3 mRNA (PMID 34911549)
- [Air Pollutants results in increased abundance of [Ozone co-treated with Soot]] which results in increased expression of ARMC9 mRNA (PMID 34911549)
- [Air Pollutants results in increased abundance of [Ozone co-treated with Soot]] which results in increased expression of ARPC4 mRNA (PMID 34911549)
- [Air Pollutants results in increased abundance of [Ozone co-treated with Soot]] which results in decreased expression of ARRB1 mRNA (PMID 34911549)
- [Air Pollutants results in increased abundance of [Ozone co-treated with Soot]] which results in decreased expression of ARRDC2 mRNA (PMID 34911549)
- [Air Pollutants results in increased abundance of [Ozone co-treated with Soot]] which results in decreased expression of ARRDC4 mRNA (PMID 34911549)
- [Air Pollutants results in increased abundance of [Ozone co-treated with Soot]] which results in decreased expression of ART3 mRNA (PMID 34911549)
- [Air Pollutants results in increased abundance of Ozone] which results in decreased expression of ART3 mRNA (PMID 27106289, 34911549)
- [NOTCH3 gene mutant form affects the susceptibility to Ozone] which results in decreased expression of ARXES1 mRNA (PMID 25658374)
- [Air Pollutants results in increased abundance of Ozone] which results in decreased expression of ARXES2 mRNA (PMID 34911549)
- [NOTCH3 gene mutant form affects the susceptibility to Ozone] which results in decreased expression of ARXES2 mRNA (PMID 25658374)
- [Air Pollutants results in increased abundance of Ozone] which results in increased expression of ASAH1 mRNA (PMID 34911549)
- [Air Pollutants results in increased abundance of [Ozone co-treated with Soot]] which results in decreased expression of ASAP1 mRNA (PMID 34911549)
- [Air Pollutants results in increased abundance of [Ozone co-treated with Soot]] which results in decreased expression of ASAP2 mRNA (PMID 34911549)
- [Air Pollutants results in increased abundance of Ozone] which results in decreased expression of ASB2 mRNA (PMID 34911549)
- [Air Pollutants results in increased abundance of [Ozone co-treated with Soot]] which results in decreased expression of ASB4 mRNA (PMID 34911549)
- [Air Pollutants results in increased abundance of [Ozone co-treated with Soot]] which results in increased expression of ASF1B mRNA (PMID 34911549)
- [Air Pollutants results in increased abundance of Ozone] which results in increased expression of ASF1B mRNA (PMID 27106289, 34911549)
- [NOTCH3 gene mutant form affects the susceptibility to Ozone] which affects the expression of ASF1B mRNA (PMID 25658374)
- TTPA protein affects the reaction [Ozone results in increased expression of ASF1B mRNA] (PMID 19555225)
- [Air Pollutants results in increased abundance of [Ozone co-treated with Soot]] which results in decreased expression of ASGR1 mRNA (PMID 34911549)
- [Air Pollutants results in increased abundance of Ozone] which results in decreased expression of ASGR1 mRNA (PMID 27106289, 34911549)
- [Air Pollutants results in increased abundance of Ozone] which results in decreased expression of ASPA mRNA (PMID 27106289)
- [Air Pollutants results in increased abundance of [Ozone co-treated with Soot]] which results in increased expression of ASPM mRNA (PMID 34911549)
- [Air Pollutants results in increased abundance of Ozone] which results in increased expression of ASPM mRNA (PMID 27106289, 34911549)
- [NOTCH3 gene mutant form affects the susceptibility to Ozone] which affects the expression of ASPM mRNA (PMID 25658374)
- [Air Pollutants results in increased abundance of [Ozone co-treated with Soot]] which results in increased expression of ASRGL1 mRNA (PMID 34911549)
- [Air Pollutants results in increased abundance of Ozone] which results in increased expression of ASTE1 mRNA (PMID 27106289)
- [Air Pollutants results in increased abundance of Ozone] which results in decreased expression of ASTL mRNA (PMID 27106289)
- [Air Pollutants results in increased abundance of [Ozone co-treated with Soot]] which results in decreased expression of ASTN2 mRNA (PMID 34911549)
- [Air Pollutants results in increased abundance of Ozone] which results in decreased expression of ASTN2 mRNA (PMID 34911549)
- [Air Pollutants results in increased abundance of Ozone] which results in increased expression of ATAD1 mRNA (PMID 34911549)
- [Air Pollutants results in increased abundance of [Ozone co-treated with Soot]] which results in increased expression of ATAD2 mRNA (PMID 34911549)
- [Air Pollutants results in increased abundance of Ozone] which results in increased expression of ATAD2 mRNA (PMID 34911549)
- [Air Pollutants results in increased abundance of [Ozone co-treated with Soot]] which results in increased expression of ATAD5 mRNA (PMID 34911549)
- [Air Pollutants results in increased abundance of Ozone] which results in increased expression of ATAD5 mRNA (PMID 34911549)
- [Air Pollutants results in increased abundance of Ozone] which results in decreased expression of ATF4 mRNA (PMID 34911549)
- [Air Pollutants results in increased abundance of Ozone] which results in decreased expression of ATF5 mRNA (PMID 34911549)
- [Air Pollutants results in increased abundance of [Ozone co-treated with Soot]] which results in decreased expression of ATG16L2 mRNA (PMID 34911549)
- [Air Pollutants results in increased abundance of Ozone] which results in decreased expression of ATG16L2 mRNA (PMID 34911549)
- [Air Pollutants results in increased abundance of [Ozone co-treated with Soot]] which results in increased expression of ATG7 mRNA (PMID 34911549)
- [Air Pollutants results in increased abundance of Ozone] which results in increased expression of ATG7 mRNA (PMID 34911549)
- [Air Pollutants results in increased abundance of Ozone] which results in increased expression of ATG9B mRNA (PMID 34911549)
- [Air Pollutants results in increased abundance of [Ozone co-treated with Soot]] which results in decreased expression of ATOH8 mRNA (PMID 34911549)
- [Air Pollutants results in increased abundance of Ozone] which results in increased expression of ATP11A mRNA (PMID 34911549)
- [Air Pollutants results in increased abundance of Ozone] which results in increased expression of ATP11B mRNA (PMID 34911549)
- [Air Pollutants results in increased abundance of Ozone] which results in increased expression of ATP13A5 mRNA (PMID 34911549)
- [Air Pollutants results in increased abundance of [Ozone co-treated with Soot]] which results in decreased expression of ATP1A2 mRNA (PMID 34911549)
- TTPA protein affects the reaction [Ozone results in decreased expression of ATP1A3 mRNA] (PMID 19555225)
- [Air Pollutants results in increased abundance of [Ozone co-treated with Soot]] which results in decreased expression of ATP1B2 mRNA (PMID 34911549)
- [Air Pollutants results in increased abundance of Ozone] which results in increased expression of ATP2A1 mRNA (PMID 27106289)
- [Air Pollutants results in increased abundance of [Ozone co-treated with Soot]] which results in decreased expression of ATP2A3 mRNA (PMID 34911549)
- [Air Pollutants results in increased abundance of Ozone] which results in decreased expression of ATP2A3 mRNA (PMID 34911549)
- [Air Pollutants results in increased abundance of [Ozone co-treated with Soot]] which results in increased expression of ATP5F1E mRNA (PMID 34911549)
- [Air Pollutants results in increased abundance of [Ozone co-treated with Soot]] which results in increased expression of ATP5IF1 mRNA (PMID 34911549)
- [Air Pollutants results in increased abundance of [Ozone co-treated with Soot]] which results in increased expression of ATP5MC3 mRNA (PMID 34911549)
- [Air Pollutants results in increased abundance of [Ozone co-treated with Soot]] which results in increased expression of ATP5ME mRNA (PMID 34911549)
- [Air Pollutants results in increased abundance of [Ozone co-treated with Soot]] which results in increased expression of ATP5MG mRNA (PMID 34911549)
- [Air Pollutants results in increased abundance of [Ozone co-treated with Soot]] which results in increased expression of ATP5MJ mRNA (PMID 34911549)
- [Air Pollutants results in increased abundance of [Ozone co-treated with Soot]] which results in increased expression of ATP5PB mRNA (PMID 34911549)
- [Air Pollutants results in increased abundance of [Ozone co-treated with Soot]] which results in increased expression of ATP6V0D2 mRNA (PMID 34911549)
- [Air Pollutants results in increased abundance of Ozone] which results in increased expression of ATP6V0D2 mRNA (PMID 27106289, 34911549)
- [NOTCH4 gene mutant form affects the susceptibility to Ozone] which affects the expression of ATP6V0D2 mRNA (PMID 25658374)
- [Air Pollutants results in increased abundance of Ozone] which results in decreased expression of ATP6V0E2 mRNA (PMID 34911549)
- [Air Pollutants results in increased abundance of Ozone] which results in decreased expression of ATP6V1C2 mRNA (PMID 34911549)
- [Air Pollutants results in increased abundance of [Ozone co-treated with Soot]] which results in increased expression of ATP6V1G1 mRNA (PMID 34911549)
- [Air Pollutants results in increased abundance of [Ozone co-treated with Soot]] which results in increased expression of ATP6V1G3 mRNA (PMID 34911549)
- [Air Pollutants results in increased abundance of Ozone] which results in increased expression of ATP6V1G3 mRNA (PMID 27106289, 34911549)
- [Air Pollutants results in increased abundance of [Ozone co-treated with Soot]] which results in decreased expression of ATP7B mRNA (PMID 34911549)
- [Air Pollutants results in increased abundance of Ozone] which results in decreased expression of ATP7B mRNA (PMID 34911549)
- [Air Pollutants results in increased abundance of [Ozone co-treated with Soot]] which results in decreased expression of ATP8B4 mRNA (PMID 34911549)
- [Air Pollutants results in increased abundance of Ozone] which results in increased expression of ATR mRNA (PMID 27106289)
- [Air Pollutants results in increased abundance of [Ozone co-treated with Soot]] which results in increased expression of AUNIP mRNA (PMID 34911549)
- [Air Pollutants results in increased abundance of Ozone] which results in increased expression of AUNIP mRNA (PMID 34911549)
- [Air Pollutants results in increased abundance of [Ozone co-treated with Soot]] which results in increased expression of AURKA mRNA (PMID 34911549)
- [Air Pollutants results in increased abundance of Ozone] which results in increased expression of AURKA mRNA (PMID 27106289, 34911549)
- [NOTCH3 gene mutant form affects the susceptibility to Ozone] which results in increased expression of AURKA mRNA (PMID 25658374)
- [Air Pollutants results in increased abundance of [Ozone co-treated with Soot]] which results in increased expression of AURKB mRNA (PMID 34911549)
- [Air Pollutants results in increased abundance of Ozone] which results in increased expression of AURKB mRNA (PMID 27106289, 34911549)
- [NOTCH3 gene mutant form affects the susceptibility to Ozone] which affects the expression of AURKB mRNA (PMID 25658374)
- [Air Pollutants results in increased abundance of Ozone] which results in decreased expression of AUTS2 mRNA (PMID 27106289)
- [Air Pollutants results in increased abundance of [Ozone co-treated with Soot]] which results in increased expression of AVPI1 mRNA (PMID 34911549)
- [NOTCH4 gene mutant form affects the susceptibility to Ozone] which affects the expression of AVPR1A mRNA (PMID 25658374)
- [Air Pollutants results in increased abundance of Ozone] which results in decreased expression of AVPR1B mRNA (PMID 27106289)
- [Air Pollutants results in increased abundance of Ozone] which results in increased expression of AXL mRNA (PMID 34911549)
- [Air Pollutants results in increased abundance of Ozone] which results in increased expression of AZIN1 mRNA (PMID 34911549)
- [Air Pollutants results in increased abundance of [Ozone co-treated with Soot]] which results in decreased expression of B3GALT2 mRNA (PMID 34911549)
- [Air Pollutants results in increased abundance of Ozone] which results in decreased expression of B4GALT4 mRNA (PMID 34911549)
- [Air Pollutants results in increased abundance of [Ozone co-treated with Soot]] which results in increased expression of B9D1 mRNA (PMID 34911549)
- [Air Pollutants results in increased abundance of Ozone] which results in decreased expression of BACE2 mRNA (PMID 34911549)
- [Air Pollutants results in increased abundance of [Ozone co-treated with Soot]] which results in decreased expression of BACH2 mRNA (PMID 34911549)
- [Air Pollutants results in increased abundance of [Ozone co-treated with Soot]] which results in decreased expression of BAG5 mRNA (PMID 34911549)
- [Air Pollutants results in increased abundance of [Ozone co-treated with Soot]] which results in decreased expression of BAIAP3 mRNA (PMID 34911549)
- [Air Pollutants results in increased abundance of Ozone] which results in decreased expression of BAIAP3 mRNA (PMID 34911549)
- [Air Pollutants results in increased abundance of [Ozone co-treated with Soot]] which results in increased expression of BAK1 mRNA (PMID 34911549)
- [Air Pollutants results in increased abundance of [Ozone co-treated with Soot]] which results in decreased expression of BAMBI mRNA (PMID 34911549)
- [Air Pollutants results in increased abundance of Ozone] which results in decreased expression of BAMBI mRNA (PMID 34911549)
- [Air Pollutants results in increased abundance of [Ozone co-treated with Soot]] which results in increased expression of BANF1 mRNA (PMID 34911549)
- [Air Pollutants results in increased abundance of [Ozone co-treated with Soot]] which results in increased expression of BARD1 mRNA (PMID 34911549)
- [Air Pollutants results in increased abundance of Ozone] which results in increased expression of BARD1 mRNA (PMID 34911549)
- [Air Pollutants results in increased abundance of Ozone] which results in increased expression of BBS1 mRNA (PMID 27106289)
- [Air Pollutants results in increased abundance of Ozone] which results in decreased expression of BBS2 mRNA (PMID 34911549)
- [Air Pollutants results in increased abundance of [Ozone co-treated with Soot]] which results in increased expression of BBS5 mRNA (PMID 34911549)
- [Air Pollutants results in increased abundance of [Ozone co-treated with Soot]] which results in increased expression of BCAS1 mRNA (PMID 34911549)
- pyrazolanthrone inhibits the reaction [Ozone results in increased expression of BCAS2 mRNA] (PMID 17460151)
- [Air Pollutants results in increased abundance of Ozone] which results in increased expression of BCAT1 mRNA (PMID 27106289)
- [Air Pollutants results in increased abundance of [Ozone co-treated with Soot]] which results in decreased expression of BCHE mRNA (PMID 34911549)
- [Air Pollutants results in increased abundance of [Ozone co-treated with Soot]] which results in decreased expression of BCKDHB mRNA (PMID 34911549)
- [Air Pollutants results in increased abundance of [Ozone co-treated with Soot]] which results in decreased expression of BCL11A mRNA (PMID 34911549)
- [Air Pollutants results in increased abundance of [Ozone co-treated with Soot]] which results in decreased expression of BCL11B mRNA (PMID 34911549)
- [Air Pollutants results in increased abundance of Ozone] which results in decreased expression of BCL11B mRNA (PMID 34911549)
- [Air Pollutants results in increased abundance of [Ozone co-treated with Soot]] which results in decreased expression of BCL2 mRNA (PMID 34911549)
- [Air Pollutants results in increased abundance of Ozone] which results in decreased expression of BCL2 mRNA (PMID 34911549)
- [SFTPA2 protein co-treated with Ozone] results in increased expression of BCL2 mRNA (PMID 29202868)
- [Air Pollutants results in increased abundance of [Ozone co-treated with Soot]] which results in decreased expression of BCL2L11 mRNA (PMID 34911549)
- [Air Pollutants results in increased abundance of [Ozone co-treated with Soot]] which results in increased expression of BCL2L12 mRNA (PMID 34911549)
- [Air Pollutants results in increased abundance of Ozone] which results in increased expression of BCL2L15 mRNA (PMID 27106289)
- [NOTCH4 gene mutant form affects the susceptibility to Ozone] which affects the expression of BCL2L15 mRNA (PMID 25658374)
- [Air Pollutants results in increased abundance of [Ozone co-treated with Soot]] which results in increased expression of BCL3 mRNA (PMID 34911549)
- [NOTCH3 gene mutant form affects the susceptibility to Ozone] which affects the expression of BCL3 mRNA (PMID 25658374)
- [Air Pollutants results in increased abundance of Ozone] which results in decreased expression of BCL9 mRNA (PMID 27106289)
- [Air Pollutants results in increased abundance of [Ozone co-treated with Soot]] which results in decreased expression of BDKRB2 mRNA (PMID 34911549)
- [Air Pollutants results in increased abundance of [Ozone co-treated with Soot]] which results in decreased expression of BDNF mRNA (PMID 34911549)
- [Air Pollutants results in increased abundance of Ozone] which results in decreased expression of BDNF mRNA (PMID 34911549)
- [Ozone co-treated with Vehicle Emissions] results in increased expression of BDNF mRNA (PMID 23358141)
- [SFTPA2 protein co-treated with Ozone] results in decreased expression of BECN1 mRNA (PMID 29202868)
- [Air Pollutants results in increased abundance of [Ozone co-treated with Soot]] which results in decreased expression of BEND5 mRNA (PMID 34911549)
- [Air Pollutants results in increased abundance of Ozone] which results in decreased expression of BEX1 mRNA (PMID 27106289)
- [Air Pollutants results in increased abundance of [Ozone co-treated with Soot]] which results in decreased expression of BEX2 mRNA (PMID 34911549)
- [Air Pollutants results in increased abundance of Ozone] which results in decreased expression of BEX2 mRNA (PMID 27106289, 34911549)
- [Air Pollutants results in increased abundance of [Ozone co-treated with Soot]] which results in increased expression of BEX3 mRNA (PMID 34911549)
- [Air Pollutants results in increased abundance of Ozone] which results in increased expression of BEX3 mRNA (PMID 34911549)
- [Air Pollutants results in increased abundance of [Ozone co-treated with Soot]] which results in increased expression of BHLHA15 mRNA (PMID 34911549)
- [Air Pollutants results in increased abundance of Ozone] which results in increased expression of BHLHA15 mRNA (PMID 27106289, 34911549)
- [Air Pollutants results in increased abundance of [Ozone co-treated with Soot]] which results in increased expression of BHLHE40 mRNA (PMID 34911549)
- [Air Pollutants results in increased abundance of Ozone] which results in increased expression of BHLHE40 mRNA (PMID 34911549)
- [Air Pollutants results in increased abundance of [Ozone co-treated with Soot]] which results in increased expression of BICD1 mRNA (PMID 34911549)
- [Air Pollutants results in increased abundance of Ozone] which results in increased expression of BICD1 mRNA (PMID 34911549)
- [Air Pollutants results in increased abundance of [Ozone co-treated with Soot]] which results in decreased expression of BIN2 mRNA (PMID 34911549)
- [Air Pollutants results in increased abundance of [Ozone co-treated with Soot]] which results in increased expression of BIRC5 mRNA (PMID 34911549)
- [Air Pollutants results in increased abundance of Ozone] which results in increased expression of BIRC5 mRNA (PMID 27106289, 34911549)
- TTPA protein affects the reaction [Ozone results in increased expression of BIRC5 mRNA] (PMID 19555225)
- [Air Pollutants results in increased abundance of [Ozone co-treated with Soot]] which results in decreased expression of BLK mRNA (PMID 34911549)
- [Air Pollutants results in increased abundance of Ozone] which results in decreased expression of BLK mRNA (PMID 34911549)
- [Air Pollutants results in increased abundance of [Ozone co-treated with Soot]] which results in increased expression of BLM mRNA (PMID 34911549)
- [Air Pollutants results in increased abundance of Ozone] which results in increased expression of BLM mRNA (PMID 34911549)
- [Air Pollutants results in increased abundance of [Ozone co-treated with Soot]] which results in increased expression of BLOC1S2 mRNA (PMID 34911549)
- [Air Pollutants results in increased abundance of [Ozone co-treated with Soot]] which results in increased expression of BLVRA mRNA (PMID 34911549)
- [Air Pollutants results in increased abundance of Ozone] which results in increased expression of BLVRA mRNA (PMID 34911549)
- [Air Pollutants results in increased abundance of [Ozone co-treated with Soot]] which results in increased expression of BLVRB mRNA (PMID 34911549)
- [Air Pollutants results in increased abundance of Ozone] which results in increased expression of BLVRB mRNA (PMID 34911549)
- [Air Pollutants results in increased abundance of [Ozone co-treated with Soot]] which results in decreased expression of BMF mRNA (PMID 34911549)
- [Air Pollutants results in increased abundance of [Ozone co-treated with Soot]] which results in increased expression of BMP1 mRNA (PMID 34911549)
- [Air Pollutants results in increased abundance of Ozone] which results in increased expression of BMP1 mRNA (PMID 34911549)
- [Air Pollutants results in increased abundance of [Ozone co-treated with Soot]] which results in decreased expression of BMP3 mRNA (PMID 34911549)
- [Air Pollutants results in increased abundance of [Ozone co-treated with Soot]] which results in decreased expression of BMP6 mRNA (PMID 34911549)
- [Air Pollutants results in increased abundance of Ozone] which results in decreased expression of BMP6 mRNA (PMID 34911549)
- [Air Pollutants results in increased abundance of [Ozone co-treated with Soot]] which results in decreased expression of BMPR2 mRNA (PMID 34911549)
- [Air Pollutants results in increased abundance of [Ozone co-treated with Soot]] which results in decreased expression of BOC mRNA (PMID 34911549)
- [Air Pollutants results in increased abundance of Ozone] which results in decreased expression of BOC mRNA (PMID 27106289)
- [Air Pollutants results in increased abundance of [Ozone co-treated with Soot]] which results in increased expression of BOK mRNA (PMID 34911549)
- [Air Pollutants results in increased abundance of [Ozone co-treated with Soot]] which results in increased expression of BOLA1 mRNA (PMID 34911549)
- [Air Pollutants results in increased abundance of [Ozone co-treated with Soot]] which results in increased expression of BORA mRNA (PMID 34911549)
- [Air Pollutants results in increased abundance of Ozone] which results in increased expression of BORA mRNA (PMID 34911549)
- [Air Pollutants results in increased abundance of [Ozone co-treated with Soot]] which results in decreased expression of BPGM mRNA (PMID 34911549)
- [Air Pollutants results in increased abundance of Ozone] which results in decreased expression of BPGM mRNA (PMID 34911549)
- [Air Pollutants results in increased abundance of [Ozone co-treated with Soot]] which results in increased expression of BPIFB1 mRNA (PMID 34911549)
- [Air Pollutants results in increased abundance of [Ozone co-treated with Soot]] which results in increased expression of BRCA1 mRNA (PMID 34911549)
- [Air Pollutants results in increased abundance of Ozone] which results in increased expression of BRCA1 mRNA (PMID 27106289, 34911549)
- [NOTCH3 gene mutant form affects the susceptibility to Ozone] which affects the expression of BRCA1 mRNA (PMID 25658374)
- [Air Pollutants results in increased abundance of [Ozone co-treated with Soot]] which results in increased expression of BRD7 mRNA (PMID 34911549)
